Adam9 (MGI:MGI:105376)
Organism: Mus musculus
Type: Gene Ontology causal activity model

Other statements:
- Adam9 (located in cytoplasm (part of islets of Langerhans)) [direct assay: PMID 15739225]
- Adam9 (located in plasma membrane (part of islets of Langerhans)) [direct assay: PMID 15739225]